Relations of Homo sapiens MIR339 in Comparative Toxicogenomics Database, through Pathway Commons

MIR339 is affected by Resveratrol [PMID 23557933]; all-trans-retinoic acid [PMID 18941112]; arsenite(3-) [PMID 22728250]; cadmium dichloride [PMID 20145152]; cisplatin [PMID 20145152, 24880025]; hydrogen peroxide [PMID 26339600]; quercetin [PMID 25896587]; sodium arsenite [PMID 25625412, 28972549].